Pathway figure: Increased serum concentrations of estrogen-induced growth factors Midkine and FGF2 in NF1 patients with plexiform neurofibroma
Paper: Increased serum concentrations of estrogen-induced growth factors Midkine and FGF2 in NF1 patients with plexiform neurofibroma. Isis Atallah, et al. Am J Transl Res. 2022;14(5):3180-3188. PMC9185072, F3
Possible Homo sapiens genes, matched automatically to the figure's text: ERG, NF1, FGF2, TF

Caption: Illustration depicts the hypothetical relationship between midkine, FGF2, ER and neurofibromin in NF1 patients. E2 binds to ERα in the membrane, cytoplasm and/or nucleus. Activated ER forms homodimers recognize the ERE sequence and induce gene transcription []. Growth factors can also induce ER activity as a transcription factor and induce gene transcription. Neurofibromin acts as a co-repressor of E2 induced gene transcription []. In NF1 patients, mutant neurofibromin may lack E2 repressor activity and may allow transcription of genes that should be repressed, such as MK and FGF2. E2 can also bind GPER, which mediates non-genomic effects of estrogen and actives the G protein-dependent signaling pathway []. Thus GPER mediates a feedforward FGF2/FGFR1 paracrine activation []. DHEA is also able to induce estrogen signaling by binding to GPER and ER-α36 []. Receiver operating characteristic curve and diagnostic values or midkine as tumor marker for colorectal carcinoma. The area under the curve is 0.868 indicating that the diagnostic accuracy can be described as good. The optimal cut-off value of 56.42 pg/mL yields a balanced relationship between 84.3% sensitivity and 75.4% specificity. Abbreviations: CoR, coregulator; DHEA, dehydroepiandrostenedione; E217-beta, estradiol; ER, estrogen receptor; ERE, estrogen responsive element; FGF2, fibroblast growth factor 2; FGFR, fibroblast growth factor receptor, ECM, extracellular matrix, GPER, G protein-coupled estrogen receptor; MK, midkine; NF1, neurofibromin; mut, mutant.
